eos-2 (WB:WBGene00001327)
GO-CAM causal activity model. Organism: Caenorhabditis elegans.

Annotated activities:
- WBGene00001327 has no recorded molecular function [no data found: GO_REF:0000015]
- WBGene00001327 acts causally upstream of or within osmosensory signaling pathway [mutant phenotype: PMID 10066248]
Other statements:
- WBGene00001327 has no recorded location [no data found: GO_REF:0000015]